Reactions recorded in ECMDB (Escherichia coli K-12 MG1655)

3-Oxo-5,6-dehydrosuberyl-CoA semialdehyde + Water + NADP => Hydrogen ion + NADPH + 3-Oxo-5,6-dehydrosuberyl-CoA (PW_R005922)
Uridine + Phosphate => Uracil + Ribose-1-phosphate (PW_R005898)
L-Glutamate + 3-Cyano-L-alanine => Water + gamma-Glutamyl-beta-cyanoalanine (PW_R005915)
Phenylacetaldehyde + NAD + Water => NADH + Hydrogen ion + Benzeneacetic acid (PW_R005918)
Benzeneacetic acid + Adenosine triphosphate + Coenzyme A => Adenosine monophosphate + Pyrophosphate + Phenylacetyl-CoA (PW_R005919)
Phenylacetyl-CoA + Hydrogen ion + NADPH + Oxygen => Water + NADP + 2-(1,2-Epoxy-1,2-dihydrophenyl)acetyl-CoA (PW_R005920)
3-Oxo-5,6-dehydrosuberyl-CoA + Coenzyme A => Acetyl-CoA + 2,3-didehydroadipyl-CoA (PW_R005923)
3-Oxoadipyl-CoA + Coenzyme A => Acetyl-CoA + Succinyl-CoA (PW_R005926)
2,3-didehydroadipyl-CoA + Water => 3-Hydroxyadipyl-CoA (PW_R005924)
3-Hydroxyadipyl-CoA + NAD => NADH + Hydrogen ion + 3-Oxoadipyl-CoA (PW_R005925)
10-formyl-tetrahydrofolate mono-L-glutamate + N1-(5-phospho-β-D-ribosyl)glycinamide => Hydrogen ion + tetrahydropteroyl mono-L-glutamate + 5'-Phosphoribosyl-N-formylglycineamide (PW_R005930)
5-Aminoimidazole ribonucleotide + S-adenosyl-L-methionine => 3 Hydrogen ion + CO + Formic acid + L-Methionine + 5'-Deoxyadenosine + 4-amino-2-methyl-5-phosphomethylpyrimidine (PW_R005931)
4-amino-2-methyl-5-phosphomethylpyrimidine + Adenosine triphosphate => ADP + 2-Methyl-4-amino-5-hydroxymethylpyrimidine diphosphate (PW_R005932)
2-Methyl-4-amino-5-hydroxymethylpyrimidine diphosphate + 2-((2R,5Z)-2-Carboxy-4-methylthiazol-5(2H)-ylidene)ethyl phosphate + Hydrogen ion => Carbon dioxide + Pyrophosphate + Thiamine monophosphate (PW_R005933)
3-Aminopropylphosphonate + Adenosine triphosphate + Water => ADP + Phosphate + Hydrogen ion (PW_RCT000180)
Bis-molybdopterin guanine dinucleotide + Guanosine triphosphate + Hydrogen ion + Molybdopterin guanine dinucleotide => Guanylyl molybdenum cofactor + Pyrophosphate (PW_R005942)
L-Carnitine + Coenzyme A + Adenosine triphosphate => D-Carnitinyl-CoA + Adenosine monophosphate + Pyrophosphate (PW_R005950)
Crotonobetainyl-CoA + reduced electron acceptor => gamma-Butyrobetainyl-CoA + oxidized electron acceptor (PW_R005952)
gamma-Butyrobetainyl-CoA + L-Carnitine => D-Carnitinyl-CoA + gamma-Butyrobetaine (PW_R005953)
1-Deoxy-D-xylulose 5-phosphate + Dehydroglycine + a thiocarboxy-[ThiS-Protein] => 2-((2R,5Z)-2-Carboxy-4-methylthiazol-5(2H)-ylidene)ethyl phosphate + a ThiS sulfur-carrier protein + 2 Water (PW_R005964)
7,8-dihydroneopterin 3'-triphosphate <=> Dihydromonapterin-triphosphate (PW_R005965)
2,3-Dihydroxybenzoic acid + Adenosine triphosphate + Hydrogen ion => (2,3-Dihydroxybenzoyl)adenylic acid + Pyrophosphate (PW_R005979)
(2,3-Dihydroxybenzoyl)adenylic acid + a holo-[EntB isochorismatase/aryl-carrier protein] => a 2,3-dihydroxybenzoyl-[EntB isochorismatase/aryl-carrier protein] + Adenosine monophosphate + Hydrogen ion (PW_R005980)
a 2,3-dihydroxybenzoyl-[EntB isochorismatase/aryl-carrier protein] + a seryl-[EntF peptidyl-carrier protein] => a holo-[EntB isochorismatase/aryl-carrier protein] + a DHB-seryl-[EntF peptidyl-carrier protein] + Hydrogen ion (PW_R005981)
3 a DHB-seryl-[EntF peptidyl-carrier protein] => Enterochelin + 3 a holo-[EntF peptidyl-carrier protein] (PW_R005982)
Fructoselysine <=> 1-[(5-Amino-5-carboxypentyl)amino]-1-deoxyfructose (PW_R005983)
1-[(5-Amino-5-carboxypentyl)amino]-1-deoxyfructose + Adenosine triphosphate => Fructoselysine-6-phosphate + ADP + Hydrogen ion (PW_R005984)
Fructoselysine-6-phosphate + Water <=> β-D-glucose 6-phosphate + L-Lysine (PW_R005985)
Diacetylchitobiose-6-phosphate + Water => N'-monoacetylchitobiose-6'-phosphate + Acetic acid (PW_R005986)
N'-monoacetylchitobiose-6'-phosphate + Water => N-Acetyl-D-Glucosamine 6-Phosphate + Glucosamine (PW_R005988)
GlcNAc-1,6-anhMurNAc-L-Ala-?-D-Glu-DAP-D-Ala + Water => N-acetyl-β-D-glucosamine(anhydrous)-N-acetylmuramate + L-Ala-gamma-D-Glu-DAP-D-Ala (PW_R006025)
N-acetyl-β-D-glucosamine(anhydrous)-N-acetylmuramate + Water => N-Acetylglucosamine + anhydro-n-acetylmuramic acid (PW_R006026)
Pyruvaldehyde + NADPH + Hydrogen ion <=> Hydroxyacetone + NADP (PW_R006074)
oxidized thioredoxin + NADPH + Hydrogen ion => reduced thioredoxin + NADP (PW_R006080)
a [pyruvate dehydrogenase E2 protein] N6-dihydrolipoyl-L-lysine + NAD => a [pyruvate dehydrogenase E2 protein] N6-lipoyl-L-lysine + NADH + Hydrogen ion (PW_R006084)
Pyruvaldehyde + Water => D-Lactic acid + Hydrogen ion (PW_R006086)
L-Cysteine + Adenosine triphosphate + Water => ADP + Phosphate + Hydrogen ion (PW_RCT000186)
Fumaric acid + 2 Hydrogen ion + a menaquinol => Succinic acid + a menaquinone (PW_RCT000187)
Hydrogen ion + NADH + NADP => NADPH + NAD (PW_RCT000189)
NADP + Water => NAD + Phosphate (PW_R006079)
Adenosine triphosphate + Water + PG(16:0/16:0) => ADP + Hydrogen ion + Phosphate + PG(16:0/16:0) (PMID 21988831)
Adenosine triphosphate + Biotin + Biotin-Carboxyl Carrying Protein => Hydrogen ion + Adenosine monophosphate + Pyrophosphate + Biotinylated [BCCP monomer] (PW_R006041)
UDP-N-Acetylmuramyl-L-Ala + Adenosine triphosphate + D-Glutamic acid => UDP-N-Acetylmuramoyl-L-alanyl-D-glutamate + ADP + Phosphate (PW_R006033)
gamma-Glutamyl-L-putrescine + Oxygen + Hydrogen ion => gamma-Glutamyl-gamma-butyraldehyde + Hydrogen peroxide + Ammonium (PW_R005998)
gamma-Glutamyl-gamma-butyraldehyde + NADP + Water => gamma-glutamyl-gamma-aminobutyrate + NADPH + 2 Hydrogen ion (PW_R006000)
gamma-glutamyl-gamma-aminobutyrate + Water => gamma-Aminobutyric acid + L-Glutamate (PW_R006001)
a biotinylated [BCCP dimer] + Adenosine triphosphate + Hydrogen carbonate => carboxylated-biotinylated [BCCP dimer] + Hydrogen ion + ADP + Phosphate (PW_R006044)
Adenosine triphosphate + Water + PG(16:1(9Z)/16:1(9Z)) => ADP + Hydrogen ion + Phosphate + PG(16:1(9Z)/16:1(9Z)) (PMID 21988831)
D-Ribulose-1-phosphate <=> Glycolaldehyde + Glycerone phosphate (PW_R005956)
D-Ribulose + Adenosine triphosphate => D-Ribulose-1-phosphate + Adenosine monophosphate + Hydrogen ion (PW_R005955)
D-arabinopyranose <=> D-Ribulose (PW_R005954)
L-Lactic acid + oxidized electron acceptor => Pyruvic acid + reduced electron acceptor (PW_R006056)
S-Adenosylhomocysteine + Water => Adenine (PW_R006077)
N-Acetylmuramate 6-phosphate + Water <=> N-Acetyl-D-Glucosamine 6-Phosphate + D-Lactic acid (PW_R006028)
N-Acetyl-D-Glucosamine 6-Phosphate + Water => D-glucosamine 6-phosphate + Acetic acid (PW_R006029)
D-glucosamine 6-phosphate + Water => Ammonium + D-tagatofuranose 6-phosphate (PW_R005940)
Adenosine triphosphate + Water + PG(18:1(11Z)/18:1(11Z)) => ADP + Hydrogen ion + Phosphate + PG(18:1(11Z)/18:1(11Z)) (PMID 21988831)
D-glucosamine 6-phosphate <=> Glucosamine-1P (PW_R006030)
D-Erythrose 4-phosphate + NAD + Water => 4-Phospho-D-erythronate + NADH + 2 Hydrogen ion (PW_R006051)
Dihydromethysticin + NADPH + Hydrogen ion => Tetrahydromonapterin + NADP (PW_R005967)